Pathway: biotin biosynthesis
Organism: Staphylococcus aureus (strain bovine RF122 / ET3-1)

Class: Cofactor biosynthesis

Sub-pathway: biotin from 7,8-diaminononanoate
Step 2 of 2: Biotin synthase, gene bioB (SAB2306c), UniProt Q2YVY6, EC 2.8.1.6
  (4R,5S)-dethiobiotin + (sulfur carrier)-SH + 2 reduced [2Fe-2S]-[ferredoxin] + 2 S-adenosyl-L-methionine = (sulfur carrier)-H + biotin + 2 5'-deoxyadenosine + 2 L-methionine + 2 oxidized [2Fe-2S]-[ferredoxin] [RHEA:22060]
  Cofactors: [4Fe-4S] cluster, [2Fe-2S] cluster
  Function: Catalyzes the conversion of dethiobiotin (DTB) to biotin by the insertion of a sulfur atom into dethiobiotin via a radical-based mechanism.
  Evidence for the pathway: by sequence model
